benzyloxycarbonylleucyl-leucyl-leucine aldehyde
Xenopus laevis, Comparative Toxicogenomics Database, MeSH C072553

Benzyloxycarbonylleucyl-leucyl-leucine aldehyde results in increased expression of protein:
- AKT1 (PMID 23226310)
- HMOX1 (PMID 25064141)

Benzyloxycarbonylleucyl-leucyl-leucine aldehyde results in increased expression of mRNA:
- HSPA5 (PMID 23226310)

Interactions in context:
- benzyloxycarbonylleucyl-leucyl-leucine aldehyde results in increased expression of and affects the localization of HSPA5 protein (PMID 23226310)
